Ascorbic Acid
Canis lupus familiaris, Comparative Toxicogenomics Database, MeSH D001205

Effects on cell and tissue processes:
- [Polychlorinated Biphenyls affects L-ascorbic acid biosynthetic process] which results in decreased abundance of Ascorbic Acid, in Brain (PMID 31195005)
